GUSBP5 (Homo sapiens): relations recorded in Comparative Toxicogenomics Database

GUSBP5 is affected by 17beta-estradiol [PMID 31614463]; benzo[a]pyrene [PMID 27901495]; bisphenol F [PMID 31601247]; fulvestrant [PMID 31601247].